Pathway figure: A Functional Screen in Human Cells Identifies UBF2 as an RNA Polymerase II Transcription Factor That Enhances the Beta-Catenin Signaling Pathway
Paper: PMC155208
